Network: Salmonella SseL to TNF-NFKB signaling pathway
KEGG network element N01115, Homo sapiens
Type: Pathogen

## Definition
SseL -| RPS3 -> NFKB

## Steps
Step 1: SseL (elaD) inhibits RPS3.
Step 2: RPS3 activates NFKB (NFKB1+RELA).

## Perturbants
  K18015 (SseL)  elaD; deubiquitinase

## Genes
  RPS3; ribosomal protein S3 (GeneID 6188)
  NFKB1; nuclear factor kappa B subunit 1 (GeneID 4790)
  RELA; RELA proto-oncogene, NF-kB subunit (GeneID 5970)

## Network maps
  TNF signaling (viruses and bacteria) (nt06123)

## Pathways
  Salmonella infection (hsa05132)

## Diseases
  Salmonellosis (H00113)

## References
  Wu M et al. SseL Deubiquitinates RPS3 to Inhibit Its Nuclear Translocation. Pathogens 7:E86 (2018) doi:10.3390/pathogens7040086
